Regulator: NXF5
Type: protein
Organism: Homo sapiens
Identifier: Q9H1B4
Protein name: Nuclear RNA export factor 5

Targets:
NXF5 is a component of NXF5-NXT1 mRNA nuclear export factor complex (complex). PMID 23754955
NXF5 is a component of NXF5-NXT2 mRNA nuclear export factor complex (complex). PMID 23754955